Relations of Homo sapiens OXSM in Recon X, through Pathway Commons
The pairs below are inferred automatically from reactions and complexes. Any citations are for those, not for the pair itself.

OXSM catalyses a step that follows the step catalysed by AACS [PMID 9759482, 10843999, 12623130, 14598172, 18406340]; ACAA2 [PMID 6361812, 8132483, 14598172, 20195903, 20490924]; ACADM [PMID 6361812, 8132483, 14598172, 20195903, 20490924]; ACOT12 [PMID 238571, 2901103, 9759482, 10843999, 14086739, 14598172 and 1 more]; ACSBG2 [PMID 9759482, 14598172, 16868315, 17762044, 18406340]; ACSL1 [PMID 1531127, 9759482, 9784915, 10479480, 10675551, 11060359 and 5 more]; ACSL3 [PMID 1531127, 9759482, 9784915, 10479480, 10675551, 11060359 and 5 more]; ACSL4 [PMID 9759482, 9784915, 10479480, 10675551, 11060359, 11356164 and 4 more]; ACSL5 [PMID 1531127, 9759482, 9784915, 10479480, 10675551, 11060359 and 4 more]; ACSM1 [PMID 3297476, 6361812, 8132483, 11470804, 14598172]; ACSS2 [PMID 9759482, 10843999, 12623130, 14598172, 18406340]; ADK [PMID 9759482, 14598172, 18406340]; ADSL [PMID 1302001, 2004782, 9759482, 14598172, 18406340]; AK1 [PMID 9759482, 14598172, 18406340]; AK5 [PMID 9434148, 9759482, 14598172, 18406340]; AK7 [PMID 9759482, 14598172, 18406340]; ALDH1A3 [PMID 9759482, 11579996, 11946484, 14598172, 18406340]; ALDH3A1 [PMID 9759482, 11579996, 11946484, 14598172, 18406340]; ALDH3B1 [PMID 9759482, 11579996, 11946484, 14598172, 18406340]; ALDH3B2 [PMID 9759482, 11579996, 11946484, 14598172, 18406340]; APRT [PMID 9759482, 14598172, 14674717, 15196008, 18406340]; ASNS [PMID 2564390, 2886907, 9759482, 14598172, 18406340]; BAAT [PMID 9759482, 11980911, 14598172, 18406340]; BBOX1 [PMID 6361812, 8132483, 9753662, 14598172]; BPNT1 [PMID 9759482, 10224133, 14598172, 18406340].
OXSM catalyses a step that follows the step catalysed by CPT1A [PMID 44, 3955080, 6361812, 7551818, 7977144, 8132483 and 31 more]; CPT1B [PMID 44, 3955080, 6361812, 7551818, 7977144, 8132483 and 31 more]; CPT1C [PMID 44, 3955080, 6361812, 7551818, 7977144, 8132483 and 31 more]; CPT2 [PMID 44, 3955080, 6361812, 7551818, 7977144, 8132483 and 31 more]; CYB5R1 [PMID 1904693, 4424190, 6432599, 7515853, 7690540, 7718542 and 24 more]; CYB5R3 [PMID 1904693, 4424190, 6432599, 7515853, 7690540, 7718542 and 24 more]; ECHS1 [PMID 6361812, 8132483, 14598172, 20195903, 20490924]; ENPP1 [PMID 1315502, 9759482, 14598172, 18406340]; FAM227B [PMID 448355, 487087, 9759482, 14598172, 18406340]; FASN [PMID 4452359, 6137188, 7567999, 7834997, 8962082, 11750882]; GALK1 [PMID 448355, 487087, 9759482, 14598172, 18406340]; GMPS [PMID 9759482, 14598172, 18406340]; GPD2 [PMID 1924964, 2009071, 2884217, 7341659, 9759482, 10843999 and 2 more]; HADH [PMID 6361812, 7567999, 8132483, 14598172, 20195903, 20490924]; HLCS [PMID 9759482, 14598172, 18406340]; HSD17B10 [PMID 7567999]; HSD17B4 [PMID 7567999]; IDH1 [PMID 1735445, 1988962, 2355017, 6361812, 7892212, 8132483 and 1 more]; IDH2 [PMID 1735445, 1988962, 2355017, 6361812, 7892212, 8132483 and 1 more]; LEFTY1 [PMID 438652, 6173037, 9759482, 10749848, 10884298, 14598172 and 2 more]; NADSYN1 [PMID 9759482, 14598172, 18406340]; NOS3 [PMID 1904693, 4424190, 6432599, 7545544, 7558036, 7690540 and 24 more]; NUDT2 [PMID 7767787, 9479504, 9759482, 14598172, 18406340]; NUDT5 [PMID 9759482, 10567213, 10722730, 12717453, 14598172, 18406340]; PDE10A [PMID 8884271, 9210593, 9419816, 9759482, 10725373, 10872825 and 16 more].
OXSM catalyses a step that follows the step catalysed by PDE11A [PMID 8884271, 9210593, 9419816, 9759482, 10725373, 10872825 and 16 more]; PDE1B [PMID 8884271, 9210593, 9419816, 9759482, 10725373, 10872825 and 16 more]; PDE1C [PMID 8884271, 9210593, 9419816, 9759482, 10725373, 10872825 and 16 more]; PDE3A [PMID 8884271, 9210593, 9419816, 9759482, 10725373, 10872825 and 16 more]; PDE4A [PMID 8884271, 9210593, 9419816, 9759482, 10725373, 10872825 and 16 more]; PDE4B [PMID 8884271, 9210593, 9419816, 9759482, 10725373, 10872825 and 16 more]; PDE4D [PMID 8884271, 9210593, 9419816, 9759482, 10725373, 10872825 and 16 more]; PDE7B [PMID 8884271, 9210593, 9419816, 9759482, 10725373, 10872825 and 16 more]; PDE8B [PMID 8884271, 9210593, 9419816, 9759482, 10725373, 10872825 and 16 more]; PI4KB [PMID 7556092, 7567999, 7961848, 9211928, 9295334, 9356448 and 3 more]; PPCS [PMID 9759482, 14598172, 18406340]; PRPS1 [PMID 9759482, 14598172, 18406340]; PRPS2 [PMID 9759482, 14598172, 18406340]; PYCR1 [PMID 438652, 6173037, 9759482, 10749848, 10884298, 14598172 and 2 more]; PYCR2 [PMID 438652, 6173037, 9759482, 10749848, 10884298, 14598172 and 2 more]; PYCR3 [PMID 438652, 6173037, 9759482, 10749848, 10884298, 14598172 and 2 more]; SEPHS1 [PMID 6461656, 8811175, 9759482, 14598172, 18406340]; SLC22A5 [PMID 6361812, 8132483, 9933568, 12827517, 12883891, 14598172]; SLC25A15 [PMID 1904693, 4424190, 6432599, 7690540, 7718542, 9751058 and 23 more]; SLC25A2 [PMID 1904693, 4424190, 6432599, 7690540, 7718542, 9751058 and 23 more]; SLC25A20 [PMID 6361812, 8132483, 14598172]; SLC27A2 [PMID 9759482, 9784915, 10198260, 10479480, 10675551, 11060359 and 9 more]; SLC27A3 [PMID 9759482, 14598172, 16357361, 16868315, 17495600, 17901542 and 1 more]; SLC27A4 [PMID 9, 2009, 9759482, 10518211, 12856180, 14598172 and 6 more]; SLC27A5 [PMID 9759482, 14598172, 16357361, 16868315, 17495600, 17901542 and 1 more].
OXSM catalyses a step that follows the step catalysed by SLC27A6 [PMID 9759482, 14598172, 16357361, 16868315, 17495600, 17901542 and 1 more]; SLC7A5 [PMID 1904693, 4424190, 6432599, 7690540, 7718542, 9751058 and 23 more]; SLC7A6 [PMID 1904693, 4424190, 6432599, 7690540, 7718542, 9751058 and 23 more]; SUOX [PMID 1904693, 4424190, 6432599, 7515853, 7690540, 7718542 and 24 more]; TUBA8 [PMID 7567999].
OXSM catalyses a step that precedes the step catalysed by AACS [PMID 9759482, 12623130, 14598172, 18406340]; ABCA1 [PMID 911815, 11004451, 11078698, 11311135, 11742806, 14770309 and 2 more]; ACAA1 [PMID 1550553, 1651711, 1679347, 7150615, 8188243, 8687463 and 3 more]; ACE2 [PMID 911815, 10969042, 11004451, 11078698, 11311135, 11742806 and 2 more]; ACSL1 [PMID 9759482, 9784915, 10479480, 10675551, 11060359, 11356164 and 4 more]; ACSL3 [PMID 9759482, 9784915, 10479480, 10675551, 11060359, 11356164 and 4 more]; ACSL4 [PMID 9759482, 9784915, 10479480, 10675551, 11060359, 11356164 and 4 more]; ACSL5 [PMID 9759482, 9784915, 10479480, 10675551, 11060359, 11356164 and 3 more]; AK1 [PMID 9759482, 14598172, 18406340]; AK5 [PMID 9434148, 9759482, 14598172, 18406340]; AK7 [PMID 9759482, 14598172, 18406340]; ALDH1A3 [PMID 9759482, 11579996, 11946484, 14598172, 18406340]; ALDH3A1 [PMID 9759482, 11579996, 11946484, 14598172, 18406340]; ALDH3B1 [PMID 9759482, 11579996, 11946484, 14598172, 18406340]; ALDH3B2 [PMID 9759482, 11579996, 11946484, 14598172, 18406340]; AMPD1 [PMID 1400401, 2345176, 9759482, 14598172, 18406340]; AMPD2 [PMID 1400401, 2345176, 9759482, 14598172, 18406340]; AMPD3 [PMID 1400401, 2345176, 9759482, 14598172, 18406340]; BAAT [PMID 9759482, 11980911, 14598172, 18406340]; BCAT1 [PMID 911815, 6933702, 9165094, 11004451, 11078698, 11311135 and 2 more]; CPT1A [PMID 6361812, 8132483, 14598172, 18175080, 20591710]; CPT1B [PMID 6361812, 8132483, 14598172, 18175080, 20591710]; CPT1C [PMID 6361812, 8132483, 14598172, 18175080, 20591710]; CPT2 [PMID 6361812, 8132483, 14598172, 18175080, 20591710]; CRAT [PMID 3759988, 6361812, 8132483, 11257506, 14598172].
OXSM catalyses a step that precedes the step catalysed by CYB5R1 [PMID 1904693, 4424190, 6432599, 7515853, 7690540, 7718542 and 24 more]; CYB5R3 [PMID 1904693, 4424190, 6432599, 7515853, 7690540, 7718542 and 24 more]; FASN [PMID 2396980, 3578517, 4452359, 6137188, 7567999, 7834997 and 4 more]; GPD2 [PMID 1924964, 2009071, 2884217, 7341659, 9759482, 10843999 and 2 more]; HADH [PMID 7567999]; HSD17B10 [PMID 7567999]; HSD17B4 [PMID 7567999]; LEFTY1 [PMID 438652, 6173037, 9759482, 10749848, 10884298, 14598172 and 2 more]; NT5C2 [PMID 9759482, 11133996, 14598172, 18406340]; PI4KB [PMID 7556092, 7567999, 7961848, 9211928, 9295334, 9356448 and 3 more]; PRPS1 [PMID 9759482, 14598172, 18406340]; PRPS2 [PMID 9759482, 14598172, 18406340]; PYCR1 [PMID 438652, 6173037, 9759482, 10749848, 10884298, 14598172 and 2 more]; PYCR2 [PMID 438652, 6173037, 9759482, 10749848, 10884298, 14598172 and 2 more]; PYCR3 [PMID 438652, 6173037, 9759482, 10749848, 10884298, 14598172 and 2 more]; SLC25A15 [PMID 1904693, 4424190, 6432599, 7690540, 7718542, 9751058 and 23 more]; SLC25A2 [PMID 1904693, 4424190, 6432599, 7690540, 7718542, 9751058 and 23 more]; SLC25A20 [PMID 6361812, 8132483, 14598172]; SLC27A2 [PMID 9759482, 9784915, 10479480, 10675551, 11060359, 11356164 and 3 more]; SLC43A1 [PMID 911815, 11004451, 11078698, 11311135, 11742806, 12930836 and 3 more]; SLC43A2 [PMID 911815, 11004451, 11078698, 11311135, 11742806, 12930836 and 3 more]; SLC7A5 [PMID 911815, 1904693, 4424190, 6432599, 7690540, 7718542 and 27 more]; SLC7A6 [PMID 911815, 1904693, 4424190, 6432599, 7690540, 7718542 and 27 more]; SPR [PMID 1735445, 1988962, 2355017, 6361812, 7892212, 8132483 and 1 more]; SUOX [PMID 1904693, 4424190, 6432599, 7515853, 7690540, 7718542 and 24 more].
OXSM catalyses a step that precedes the step catalysed by TUBA8 [PMID 7567999].
OXSM controls consumption of (R)-3-Hydroxyhexanoyl-[acp] [PMID 7567999]; (S)-3-hydroxylauroyl-CoA [PMID 1550553, 1651711, 7150615, 8188243, 8687463, 9553139 and 2 more]; 1-phosphatidyl-1D-myo-inositol 4,5-bisphosphate [PMID 7556092, 7567999, 9295334, 9356448, 11756679]; 1-phosphatidyl-1D-myo-inositol 5-phosphate(3-) [PMID 7556092, 7567999, 9295334, 9356448, 11756679]; trans-Hex-2-enoyl-[acp] [PMID 7567999].
OXSM controls production of (R)-3-Hydroxyhexanoyl-[acp] [PMID 7567999]; 1-phosphatidyl-1D-myo-inositol 4,5-bisphosphate [PMID 7556092, 7567999, 9295334, 9356448, 11756679]; 1-phosphatidyl-1D-myo-inositol 5-phosphate(3-) [PMID 7556092, 7567999, 9295334, 9356448, 11756679]; 3-oxolauroyl-CoA [PMID 1550553, 1651711, 7150615, 8188243, 8687463, 9553139 and 2 more]; trans-Hex-2-enoyl-[acp] [PMID 7567999].
OXSM controls transport of the chemical (R)-carnitine [PMID 6361812, 8132483, 14598172]; L-citrulline [PMID 1904693, 4424190, 6432599, 7690540, 7718542, 9751058 and 22 more]; L-isoleucine [PMID 911815, 11004451, 11078698, 11311135, 11742806, 16785209]; adenosine 5'-monophosphate [PMID 9759482, 14598172, 18406340]; butyryl-CoA(4-) [PMID 6361812, 8132483, 14598172].